Schematic representation of the hypothalamic-pituitary-adrenal (HPA) axis
The role of the hypothalamic-pituitary-adrenal axis in neuroendocrine responses to stress. Sean M. Smith, et al. Dialogues Clin Neurosci. 2006 Dec;8(4):383-395. PMC3181830, F1

Schematic representation of the hypothalamic-pituitary-adrenal (HPA) axis. Hypophysiotropic neurons localized in the paraventricular nucleus (PVN) of the hypothalamus synthesize corticotropin-releasing factor (CRF) and vasopressin (AVP). In response to stress, CRF is released into hypophysial portal vessels that access the anterior pituitary gland. Binding of CRF to the CRF type 1 receptor (CRFR1) on pituitary corticotropes activates cyclic adenosine monophosphate (cAMP) pathway events that induce the release of adrenocorticotropic hormone (ACTH) into the systemic circulation. In the presence of CRF, AVP elicits synergistic effects on ACTH release that are mediated through the vasopressin V1b receptor. Circulating ACTH binds to the melanocortin type 2 receptor (MC2-R) in the adrenal cortex where it stimulates glucocorticoid synthesis and secretion into the systemic circulation. Glucocorticoids regulate physiological events and inhibit further HPA axis activation (red lines) through intracellular receptors that are widely distributed throughout the brain and peripheral tissues. IP3, inositol triphosphate; DAG, diacylglycerol .

Text mining of the figure suggests these Homo sapiens genes: AVP, IFNAR1, NLRP3, CRH, C1QL1, AKT1S1, CRHR1, POMC, MC2R
